An enzyme

Reaction:
- rifampicin + NAD(P)H + O2 = 2-hydroxy-2,27-secorifampicin + NAD(P)+ + H2O

Reactions in KEGG:
- Rifampicin + NADH + Oxygen + H+ <=> 2-Hydroxy-2,27-secorifampicin + NAD+ + H2O (R11151)
- Rifampicin + NADPH + Oxygen + H+ <=> 2-Hydroxy-2,27-secorifampicin + NADP+ + H2O (R11152)

Substrates:
- rifampicin; NADH; NADPH; O2

Products:
- 2-hydroxy-2,27-secorifampicin; NAD+; NADP+; H2O

Name of this enzyme: rifampicin monooxygenase
EC 1.14.13.211
Class: Oxidoreductases > Acting on paired donors, with incorporation or reduction of molecular oxygen > With NADH or NADPH as one donor, and incorporation of one atom of oxygen into the other donor
Systematic name: rifampicin:NAD(P)H:oxygen oxidoreductase (2-hydroxy-2,27-secorifampicin-forming; ring-cleaving)
Also called: RIF-O; ROX; RIFMO; rifampicin:NAD(P)H:oxygen oxidoreductase (2'-N-hydroxyrifampicin-forming) (incorrect)

Comment:
- The enzyme has been found in a variety of environmental bacteria, notably Rhodococcus, Nocardia, and Streptomyces. It hydroxylates C-2 of rifampicin leading to its macro-ring cleaving.

Orthologs:
- rifampicin monooxygenase (iri, rox, K21267)

History:
- EC 1.14.13.211 created 2016, modified 2022

References:
- Andersen SJ et al. Monooxygenase-like sequence of a Rhodococcus equi gene conferring increased resistance to rifampin by inactivating this antibiotic. Antimicrob Agents Chemother 41:218-21 (1997) PMID:8980786
- Hoshino Y et al. Monooxygenation of rifampicin catalyzed by the rox gene product of Nocardia farcinica: structure elucidation, gene identification and role in drug resistance. J Antibiot (Tokyo) 63:23-8 (2010) PMID:19942945
- Koteva K et al. Rox, a Rifamycin Resistance Enzyme with an Unprecedented Mechanism of Action. Cell Chem Biol 25:403-412.e5 (2018) PMID:29398560
- Liu LK et al. Structural Evidence for Rifampicin Monooxygenase Inactivating Rifampicin by Cleaving Its Ansa-Bridge. Biochemistry 57:2065-2068 (2018) PMID:29578336
